Cefotetan
KEGG compound C06886

## Properties
  Formula: C17H17N7O8S4
  Exact mass: 575.0021
  Mol weight: 575.63

## Comment
  Same as: D00260

## Cross-references
  CAS: 69712-56-7
  PubChem: 9103
  ChEBI: 3499
  NIKKAJI: J34.283A
